Ubiquinone biosynthesis in Brucella abortus (strain S19)

Class: Cofactor biosynthesis

Member: Ubiquinone/menaquinone biosynthesis C-methyltransferase UbiE, gene ubiE (BAbS19_II09540), UniProt B2SC50, EC 2.1.1.163, 2.1.1.201
  a 2-demethylmenaquinol + S-adenosyl-L-methionine = a menaquinol + S-adenosyl-L-homocysteine + H(+) [RHEA:42640]
  a 2-methoxy-6-(all-trans-polyprenyl)benzene-1,4-diol + S-adenosyl-L-methionine = a 5-methoxy-2-methyl-3-(all-trans-polyprenyl)benzene-1,4-diol + S-adenosyl-L-homocysteine + H(+) [RHEA:28286]
  Evidence for the pathway: by sequence model
Member: Ubiquinone biosynthesis O-methyltransferase, gene ubiG (BAbS19_I17550), UniProt B2S828, EC 2.1.1.222, 2.1.1.64
  a 3-demethylubiquinol + S-adenosyl-L-methionine = a ubiquinol + S-adenosyl-L-homocysteine + H(+) [RHEA:44380]
  a 3-(all-trans-polyprenyl)benzene-1,2-diol + S-adenosyl-L-methionine = a 2-methoxy-6-(all-trans-polyprenyl)phenol + S-adenosyl-L-homocysteine + H(+) [RHEA:31411]
  Function: O-methyltransferase that catalyzes the 2 O-methylation steps in the ubiquinone biosynthetic pathway.
  Evidence for the pathway: by sequence model
